Organism: Rattus norvegicus
Source: PhosphoSitePlus kinase-substrate dataset
Notation: residue and position, then seven residues on each side, with modifiable residues in lower case

Substrates (1):
- Myl9 (myosin light chain 9): S20 KRPQSAtsNVFAMFD (in vivo, human kinase); T19 KKRPQSAtsNVFAMF (in vivo, human kinase)

Kinase: Cit (citron rho-interacting serine/threonine kinase)
